Sjögren’s Syndrome Antigen B Acts as an Endogenous Danger Molecule to Induce Interleukin-8 Gene Expression in Polymorphonuclear Neutrophils
Sjögren’s Syndrome Antigen B Acts as an Endogenous Danger Molecule to Induce Interleukin-8 Gene Expression in Polymorphonuclear Neutrophils. Cheng-Han Wu, et al. PLoS One. 2015;10(4):e0125501. PMC4411107, F6

During infections or autoimmune responses, SSB molecules are released from damaged tissues and dead cells. The free SSB molecules activate PMN via MAPK pathways and NF-κB nuclear translocation to transcribe the IL-8 gene. TNF-α and SSB-anti-SSB immune complexes, which may utilize TNF-α receptors (TNFR) and Fc-gamma receptors (FcγR), respectively, augment IL-8 production probably through a final common pathway.

Automatic matches of the figure's words to Homo sapiens gene names (unchecked): TNF, TNFRSF1A, SSB, NFKB1, CXCL8
